Curated chemical-gene interactions, Comparative Toxicogenomics Database (part 1 of 11)
Organism: Mus musculus

The compound results in decreased expression of mRNA:
- Aard, Abat, Abcg4, Abhd11, Abhd12, Abhd14a, Abhd17a, Abhd3, Abhd6, Abhd8, Abi3bp, Abr, Acad9, Acot2, Acsm3, Actl6a, Adar, Adcyap1r1, Adk, Ado, Aff2, Aff3, Ahsp, Aip, Aldoa, Alg2, Alkbh4, Alkbh6, Alkbh7, Anapc1, Anapc16, Ankrd13a, Ankrd29, Ankrd35, Ankrd37, Ankrd46, Anp32a, Anp32b, Anp32e, Anxa11, Apeh, Apobec3, Aqp12, Aqp5, Arf6, Arhgap45, Arhgef18, Arhgef28, Arl2bp, Arl6ip1, Armc2, Armc8, Arnt, Arrb2, Arrdc4, Arxes1, Ascc1, Asxl3, Atad5, Atp1a2, Atp5f1d, Atp5f1e, Atp5mc1, Atp5me, Atp5mf, Atp5pf, Atp8a1, Atpaf1, Atpsckmt, Atxn10, Atxn1l, B3gnt8, Bad, Bbs5, Bbx, Bcap29, Bcl7c, Bet1, Bid, Bin1, Bms1, Bnip3, Bola1, Bola3, Brca1, Brms1l, Btf3, Bub1b, Bub3, C1qtnf9, Cabp1, Camk1d, Camsap3, Cand2, Casp7, Castor1, Cbr4, Vma22, Ccdc12, Ccdc28b, Ccdc69, Ccdc77, Ccm2, Ccnf, Ccnt2, Ccz1, Cd2bp2, Cdc23, Cdc42bpa, Cdc7, Cdca2, Cdca8, Cdk20, Xtbd1, Cdt1, Celf2, Cenpm, Cenpn, Cenpo, Cenpp, Cenpq, Cenps, Cenpu, Cenpv, Cep57l1, Cep78, Cep89, Chac2, Chchd3, Chchd6, Chek1, Chek2, Chid1, Ciao2a, Cisd1, Clip3, Clip4, Clns1a, Clpp, Clstn1, Ift38, Clvs2, Clybl, Cnot2, Cnp, Cnpy4, Coa3, Cog8, Coq3, Coq9 (PMID 21266533)
- Cox16, Cox18, Cox20, Cox7a1, Cox7c, Cptp, Crocc, Crtc1, Crtc3, Cryl1, Csnk1a1, Cspg4, Cstf2, Ctr9, Ctsl, Cuedc2, Cuta, Cutc, Cwc27, Cxcl12, Dach2, Dapk1, Dapp1, Dbr1, Dcaf12l1, Dcaf7, Dcakd, Dctn1, Dctpp1, Ddx24, Ddx27, Ddx28, Ddx39b, Ddx46, Ddx49, Ddx55, Ddx56, Ddx59, Defb19, Dek, Denr, Derl3, Dffb, Dgke, Dhh, Dhps, Dhrs13, Dip2a, Dipk1b, Dis3l2, Dlg5, Dmrta1, Dna2, Dnaaf1, Dnajc16, Dnajc19, Dnajc27, Dnajc8, Dnajc9, Dnlz, Dnmt1, Dnmt3b, Dpcd, Dph2, Dph5, Dph6, Dph7, Dpy30, Dscc1, Dtnb, Dtwd1, Dus4l, Dut, Dvl1, Dync2i2, Dynlt2b, Dzip3, E2f3, E2f7, Ebf3, Echdc3, Ecscr, Efnb1, Eftud2, Eif4e, Ell, Elmod2, Elovl2, Emc2, Eng, Entpd1, Eps15, Eps8, Eral1, Erc2, Erh, Eri1, Ess2, Exoc3, Exoc3l2, Exoc8, Exog, Ezh2, Fahd1, Fam107a, Fam110a, Timcc, Fam168a, Fam181b, Fam184b, Fam3c, Fam72a, Sack1f, Fastkd2, Fbxo16, Fbxo21, Fbxo32, Fbxo34, Fcsk, Fdxr, Fgf11, Fh1, Fhip1b, Fign, Fip1l1, Flrt3, Flvcr2, Flywch1, Fmc1, Fndc5, Foxred1, Frmd4a, Fryl, Fscn1, Ftsj1, G3bp1, G6pd2, Gabbr1, Gabpb2, Gabrb2, Gadd45g, Galk2, Galnt2, Gapdh, Gas6, Gas7, Gatb, Gatc, Gdf1, Gemin4 (PMID 21266533)
- Gfm1, Ggnbp2, Gimap9, Gins2, Gins4, Gja1, Glb1l, Glce, Gli1, Glod4, Gltp, Gmeb1, Gmnn, Gmpr, Gnb1l, Gng10, Gnl2, Gnpda1, Gpatch4, Gpr137b, Grcc10, Grsf1, Grwd1, Gsdme, Gsg1l, Gsk3b, Gtf2a1, H1f0, H1f10, H2ac25, H2ac7, H2aj, H2az2, H2bc4, H3f3a, H3f3b, Haghl, Haus2, Haus4, Haus7, Hdac11, Hddc2, Hddc3, Heatr6, Hemk1, Herc2, Higd2a, Hltf, Hmbs, Hmgn1, Hmmr, Hnrnpa0, Hnrnpab, Hnrnpul2, Homez, Hook1, Hsdl1, Hspa14, Hus1, Ifi203, Ifrd2, Igdcc3, Igf2bp3, Igflr1, Ikbkg, Il17rc, Il1rapl2, Inpp5e, Ints11, Ints5, Ipcef1, Isoc1, Itpr3, Itsn2, Jam2, Jazf1, Jpt2, Kat2a, Kazald1, Kbtbd13, Kcne1, Kcnma1, Kctd14, Kdm3b, Kdm4a, Kera, Kif18b, Kif1a, Kif24, Kif26a, Klhdc10, Klhl23, Klhl25, Kmt2e, Kmt5a, Kpna7, Krtap13, Krtcap2, Ksr1, Kyat3, Lage3, Larp7, Leo1, Leprot, Lgr4, Eif2d, Lig1, Limd2, Lin7b, Lipt2, Lmln, Lonrf3, Loricrin, Lrrc8d, Lrrcc1, Lrwd1, Luc7l2, Lypd6, Lyplal1, Lyrm2, Magohb, Map1a, Map2k6, Map3k4, Mapkbp1, Marcks, Matr3, Mbd4, Mbnl3, Mccc1, Mcm3ap, Mcrip2, Saxo6, Med1, Med9, Megf8, Melk, Meox2, Mettl14, Mettl21a, Mettl22, Mfap3l, Mfsd1, Slc68a1, Slc60a1, Mgam, Mgat4b, Mgat5, Mif4gd, Mis18bp1 (PMID 21266533)
- Mkrn2, Mks1, Mlkl, Mmachc, Mmd2, Mms22l, Mnat1, Mns1, Mob3b, Morn2, Morn4, Mov10, Mr1, Mri1, Mrpl15, Mrpl16, Mrpl19, Mrpl2, Mrpl21, Mrpl27, Mrpl3, Mrpl36, Mrpl38, Mrpl40, Mrpl41, Mrpl48, Mrpl49, Mrpl58, Mrps11, Mrps16, Mrps18c, Mrps2, Mrps21, Mrps24, Mrps25, Mrps26, Mrps27, Mrps35, Kdg4, Mrps6, Msh6, Msi2, Mtdh, Mtf2, Mtg2, Mtpn, Mtx1, Mvb12b, Mybl2, Mycbp, Mycbp2, Myg1, Mylpf, Myo1a, Myo5b, Mzt2, Naa35, Naa38, Naa50, Naaa, Naif1, Nanp, Naprt, Naxe, Ncapd2, Ndrg1, Ndufaf1, Ndufaf3, Ndufaf4, Ndufs5, Necap2, Nefl, Nek4, Nelfe, Neo1, Nfs1, Nhp2, Nicn1, Nif3l1, Nifk, Nlrx1, Nmral1, Nmt2, Nol7, Nono, Nop10, Nop58, Npl, Nprl2, Nqo2, Nr2c2ap, Nr2f2, Nrk, Nrm, Nrxn2, Nsd1, Nsl1, Nsmce4a, Nt5c3b, Nt5dc2, Ntan1, Ntf5, Nthl1, Ntpcr, Nubp2, Nubpl, Nudcd1, Nudt1, Nudt11, Nudt16, Nudt22, Nufip1, Nup43, Nup50, Nup85, Oip5, Ola1, Olfm1, Opa1, Orai2, Osgepl1, Osr1, Otor, Otub2, P2rx7, P4ha3, P4htm, Pacrgl, Pafah1b1, Paip1, Pank2, Papss1, Park7, Parp1, Parp16, Paxbp1, Pcnt, Pdhx, Pdik1l, Pdk1, Pdss2, Pebp1, Pex11a, Pex16, Pex2, Pfkm, Pgam5, Pgp, Phactr2, Phf13 (PMID 21266533)
- Phgdh, Phpt1, Phyh, Phykpl, Pick1, Pigyl, Pik3r6, Pimreg, Pja1, Pkdcc, Pkm, Plbd1, Plbd2, Pld6, Plekhj1, Plxna1, Pnkd, Pnmt, Poglut2, Pold1, Poldip2, Polr1e, Polr1has, Polr2m, Ppdpf, Ppp1cc, Ppp2ca, Ppp2r5a, Ppp4r3b, Prelid2, Prkce, Prmt1, Prmt3, Prmt6, Proca1, Prodh, Prpf31, Prps1, Prrg2, Psat1, Psmc3ip, Psmg1, Psmg2, Pstk, Ptcd2, Pter, Ptpre, Ptprv, Pts, Pxylp1, Pycr2, Pycr3, R3hcc1, Rab13, Rab28, Rab40c, Rab4a, Raf1, Ran, Rangrf, Rap2c, Rara, Rasgrf2, Rasl11b, Rasl12, Rbbp4, Rbm19, Rbm34, Rbm39, Rbm43, Rbm8a, Rcc1l, Rcor3, Reep1, Reep6, Retsat, Rexo1, Rfc2, Rfesd, Rfx7, Rhou, Rhpn1, Rian, Rilpl2, Riok2, Rnaseh2a, Rnasel, Rnf126, Rnf135, Rnf145, Rnps1, Rogdi, Rpap1, Rpf2, Rpl31, Rpl34, Rpl37, Rpl41, Rpp14, Rpp25, Rpp40, Rps13, Rps15, Rps27l, Rps6, Rps6ka4, Rrm1, Rrm2, Rrp9, Rtl6, Rybp, Safb2, Sall2, Samd1, Samm50, Scara5, Scrn1, Scrn2, Scrn3, Sdr39u1, Sel1l3, Selenbp1, Sema4f, Sema5b, Serpina3a, Serpina5, Serpinb1a, Serpinh1, Sertad3, Setd4, Setd6, Sf3b5, Sfmbt1, Sfrp2, Sgo1, Sgpp2, Shisa2, Shld2, Shmt1, Shprh, Sik3, Sin3a, Sipa1l3, Sirt2, Sirt5, Skp2, Slc16a9, Slc25a11, Slc25a18, Slc25a28 (PMID 21266533)
- Slc25a36, Slc25a39, Slc25a42, Slc25a45, Slc35e2, Slc35g1, Slc38a5, Slc5a3, Slc9a5, Slf1, Slfn9, Sltm, Smarca5, Smarcc1, Smg1, Smoc1, Smpd4, Smyd3, Snhg1, Snrnp200, Snrnp25, Snrpb, Snrpc, Snrpd3, Sox1, Sox11, Sox12, Sp4, Spats2l, Spdl1, Spg11, Spg21, Spin2c, Srd5a3, Srek1, Sri, Srsf10, Srsf3, Ssb, Ssbp3, Ssbp4, Stk10, Stk38, Stk4, Stn1, Stoml2, Stox2, Strap, Stx17, Stxbp4, Sugp1, Sumf1, Supt20, Suv39h1, Suz12, Svs5, Svs6, Syce2, Syt13, Syt17, Taf1d, Taf6l, Tafa5, Tafazzin, Tamalin, Tarbp2, Tbcb, Tbccd1, Tenm4, Tent5c, Tex9, Thap11, Thyn1, Timm17b, Timm22, Tkt, Tlcd1, Tlcd3a, Tlr1, Tma7, Tmem106a, Tmem126b, Tmem141, Tmem175, Tmem186, Tmem191, Tmem209, Tmem255a, Tmem50b, Tmem86a, Tmie, Tmub1, Tmx2, Tpi1, Tpx2, Tra2b, Ift54, Traip, Trappc9, Trhr, Trib2, Trim26, Trim41, Trim62, Trim65, Trip13, Trmt2a, Trmt6, Trp53i11, Trpc2, Trpt1, Tsen34, Tsfm, Tshz3, Tspan11, Tspan15, Tspyl3, Tssc4, Tst, Ttc12, Ttc39a, Ttc4, Ttc8, Ttf2, Tuba1b, Tubb5, Tubgcp2, Tulp2, Tulp3, Twf2, Txnip, Uba1y, Ube2i, Ube2t, Ubl7, Ubxn2b, Uck2, Ugp2, Umps, Upp1, Usp27x, Usp40, Usp7, Uty, Vdr, Vmac, Vrk2, Washc1, Wdhd1, Wdr12 (PMID 21266533)
- Wdr18, Wdr31, Wdr41, Wdr6, Wdr62, Wdr73, Wdr77, Wfdc6a, Wipf3, Wnt5a, Wrap73, Xkr5, Xkr8, Xpo1, Xpo4, Ydjc, Ythdf1, Zbed3, Zbtb14, Zbtb8a, Zbtb8os, Zc3h7b, Zcchc17, Zdhhc12, Zdhhc4, Zdhhc6, Zfand1, Zfand4, Zfp2, Zfp248, Zfp286, Zfp292, Zfp324, Zfp346, Zfp395, Zfp41, Zfp410, Zfp428, Zfp449, Zfp467, Zfp566, Zfp599, Zfp61, Zfp617, Zfp688, Zfp707, Zfp711, Zfp781b, Zfp783, Zfp799, Zfp810, Zfp825, Zfp827, Zfp90, Zfyve21, Zkscan16, Zkscan4, Znfx1, Znhit1, Zranb3, Zscan18, Zswim1, Zwilch (PMID 21266533)
- Aaas, Abcb10, Acaa2, Acat1, Acp1, Acss1, Acy1, Ada, Adgrl1, Adh5, Adora1, Adrm1, Adsl, Aga, Agk, Agtrap, Ak2, Akip1, Akr7a5, Aldh1b1, Aldh3a2, Aldh5a1, Aldh9a1, Amacr, Anapc11, Anapc5, Ap3m1, Apex1, Apip, Apln, Arhgap10, Arhgef4, Arl2, Arl6ip4, Arpc1a, Arpp19, Asf1b, Asl, Aspscr1, Ass1, Atad2, Atm, Atp5f1c, Atp6v1f, Azin2, Bag1, Bag4, Baiap2, Banf1, Bckdhb, Bckdk, Bcl11b, Bcl2l11, Bclaf1, Birc5, Bloc1s5, Blvra, Blvrb, Bmyc, Bnip1, Bphl, Bptf, Brca2, Brcc3, Brd8, Bscl2, Btrc, C1qbp, Cad, Cadm1, Calm3, Calr, Capn5, Carhsp1, Casp3, Casp6, Cbfa2t3, Cbln1, Cbr1, Cby1, Ccnb1, Ccnb2, Ccnc, Ccnd2, Cct3, Cct7, Cd1d1, Cd320, Cdc123, Cdc20, Cdc25a, Cdc25c, Cdc6, Cdca3, Cdca4, Cdca5, Cdca7, Cdca7l, Cdk2ap1, Cdk2ap2, Cdk4, Cdk5rap3, Cdkn2d, Cebpa, Cenpb, Cenph, Cenpk, Cep57, Cetn2, Cetn3, Chaf1b, Chtf18, Cited1, Ckap2, Cks1b, Cks2, Clps, Clspn, Cnot8, Cntrob, Coasy, Commd9, Copg2, Cops4, Coq7, Cox15, Cox7a2, Cpap, Cpsf3, Cpt2, Cript, Csnk2b, Ctcf, Ctps2, Cxxc5, Cyc1, Dab1, Dars2, Dbnl, Dbp, Dcps, Dcxr, Ddx18, Ddx39a, Det1, Dgcr6, Dgkz, Dhfr, Dhodh, Dhrs1 (PMID 17361019)
- Dhrs4, Dicer1, Dmap1, Dnaja2, Dnajc11, Dnajc2, Doc2b, Donson, Dpysl4, Drap1, Drg2, Drosha, Dsg2, Dtl, Dtnbp1, Dtx1, Dtymk, Dynll2, Eapp, Ebag9, Eci2, Edf1, Efna2, Eif2ak2, Eif2b1, Eif2b4, Eif3c, Eif3d, Eif3g, Eif3i, Eif4a3, Eif4e2, Eif6, Elob, Eloc, Elp3, Eme1, Emilin3, Ephx1, Ercc3, Esd, Etfa, Etfb, Ewsr1, Exo1, Exosc10, Exosc2, Exosc4, Exosc5, Exosc6, Exosc7, Exosc8, Fadd, Faim, Fam162a, Fam50a, Fam53b, Fanca, Fancl, Fars2, Farsa, Fbl, Fbxo5, Fbxo9, Fen1, Fgf13, Fhod1, Fkbp4, Flad1, Flrt1, Fra10ac1, Fus, Fxn, Fzr1, Gadd45gip1, Galm, Gamt, Gar1, Gart, Gba1, Gcat, Gcdh, Gdf15, Get3, Gfer, Gins1, Gmppa, Gmps, Gnb5, Gne, Gng5, Gorasp1, Gpn1, Gprc5b, Gpx4, Gpx7, Grem2, Grhpr, Gspt2, Gsta3, Gsta4, Gstm7, Gstz1, Gtf2f1, Gtf2h3, Gtf3a, Guk1, H1f2, H2ax, H2az1, Hacd3, Hadh, Hadhb, Haspin, Hat1, Haus1, Hax1, Hck, Hdac1, Hdac6, Hells, Hhip, Hirip3, Hk1, Hmgb3, Hnrnpd, Hnrnpdl, Hnrnph3, Hnrnpr, Hps3, Hsd11b2, Hsd17b1, Hsd17b3, Hsf1, Hsp90b1, Hyal2, Idh3g, Igsf8, Imp4, Incenp, Ing2, Isg20, Isyna1, Itpa, Itpka, Ivd, Jpt1, Kat5, Kcnh1, Kcnmb4 (PMID 17361019)
- Kcns2, Kcnt1, Keap1, Kif21b, Kif22, Klkb1, Knl1, Kpna2, Krr1, Lama3, Lamtor2, Lamtor5, Larp1, Lsm2, Lsm4, Lsm6, Lsm7, Magoh, Maoa, Map2k2, Map7, Mapk4, Maz, Mbd3, Mboat2, Mcat, Mccc2, Mcee, Mcm10, Mcm2, Mcm3, Mcm4, Mcm5, Mcm6, Mcm7, Me2, Meaf6, Med17, Med20, Med28, Med30, Med8, Metap2, Mettl3, Mid1ip1, Miox, Mipol1, Mlf2, Mlh1, Moap1, Mphosph9, Mpi, Mrpl11, Mrpl12, Mrpl37, Mrpl42, Mrps15, Mrps30, Mrps34, Mrto4, Msrb1, Mtch2, Mtfmt, Mtfp1, Mthfd1, Mthfs, Mtm1, Mttp, Mxd3, Myo7a, Naa10, Nadk, Nagk, Nampt, Nap1l4, Nasp, Ncbp1, Ndn, Ndufa12, Ndufa3, Ndufa5, Ndufa7, Ndufa9, Ndufab1, Ndufb10, Ndufb11, Ndufb4, Ndufb7, Ndufb9, Ndufc1, Ndufs1, Ndufs6, Ndufs7, Ndufs8, Ndufv1, Ndufv2, Nedd8, Nfatc2ip, Nfyb, Nfyc, Nipsnap1, Nme3, Nme4, Nme6, Nme7, Nop58, Nop10, Nolc1, Nop56, Nosip, Nsfl1c, Nsmce3, Nt5c, Nt5m, Nubp1, Nudc, Nudt14, Nudt16l1, Nudt2, Nudt5, Nudt9, Nup133, Nup210, Nup62, Nutf2, Nxt1, Oat, Oma1, Orc2, Orc3, Orc6, Pa2g4, Pafah1b3, Palm, Pars2, Pbk, Pbx3, Pcbd2, Pcca, Pcna, Pdcd6, Pdcl, Pdf, Pdia3, Pdlim4, Pdxk, Pecr, Per3, Pex10, Pex19 (PMID 17361019)
- Pex3, Pfas, Pfdn1, Pfdn4, Pfdn6, Pgam1, Pgm3, Pgpep1, Phka1, Pigh, Pigk, Pigp, Pin4, Pinx1, Pla2g12a, Pla2g5, Plin2, Plk1, Plp1, Plrg1, Pmf1, Pms1, Pms2, Pold2, Pold3, Pole2, Pole4, Poli, Polr1h, Polr2a, Polr2d, Polr2f, Polr2i, Polr2j, Polr3k, Ppa2, Ppan, Ppcs, Ppif, Ppil1, Ppm1g, Ppp1r7, Ppp1r8, Ppt1, Prdx2, Prim1, Prkdc, Prkra, Prmt5, Prpf4, Prpsap2, Psmb5, Psmb6, Psmc1, Psmc3, Psmc5, Psmd13, Psmd3, Psmd6, Psme1, Psme2, Pspc1, Ptch1, Ptger2, Ptp4a1, Ptprs, Ptrh2, Puf60, Pus3, Pus7l, Pycard, Qdpr, Rab11b, Rab11fip4, Rab14, Rab27a, Rabep2, Rabggta, Rad51ap1, Rad51c, Rad54l, Rad9a, Ranbp1, Rap1gap, Rars2, Rbfox1, Rbl1, Rbm6, Rcc2, Rfc3, Rfc4, Rfc5, Rgs12, Rgs19, Rnd2, Rnf34, Rngtt, Rora, Rp9, Rpa1, Rpa2, Rpa3, Rph3al, Rpp30, Ruvbl1, Ruvbl2, Rwdd4a, Sac3d1, Sae1, Sart1, Scamp5, Scd3, Scp2, Sct, Sdha, Sdhb, Sdhc, Sema4c, Sephs1, Sephs2, Sergef, Set, Sf3a2, Sf3a3, Sf3b4, Sfpq, Srsf3, Sgta, Sh3gl2, Sh3glb2, Slbp, Slc13a2, Slc20a1, Slc25a10, Slc25a13, Slc26a7, Slc27a3, Slc36a1, Slc7a4, Slit2, Smarca4, Smarce1, Smn1, Smpdl3b, Snapc2, Snrnp40, Snrpa, Snrpa1, Snrpd1, Snrpd2 (PMID 17361019)
- Snrpe, Snrpn, Snupn, Snw1, Socs2, Sostdc1, Sox18, Spag5, Spc24, Spc25, Spink4, Spock2, Srgap3, Srm, Srsf1, Srsf2, Srsf7, Ssbp1, Ssrp1, St8sia2, Stambp, Stau2, Stip1, Stk11, Stmn1, Strada, Stub1, Stx8, Suclg2, Sumo2, Sumo3, Supt16, Surf1, Susd3, Tacc3, Tada1, Tada2a, Taf13, Taf1b, Taf6, Tcea2, Tcf19, Tcof1, Tcp1, Tdp1, Tef, Tfpt, Tgfbrap1, Tgif1, Tgif2, Thap7, Thop1, Tia1, Tiam1, Timeless, Timm8a1, Tipin, Tk1, Tle2, Tle5, Tmed9, Tmem97, Tom1, Tomm20, Tomm22, Tomm34, Tomm40, Top2a, Tox, Tpd52, Tppp3, Trap1, Trdmt1, Trim21, Trim28, Trub2, Tsen15, Tsen2, Tshz1, Tsn, Tspan5, Tspan6, Ttc1, Ttk, Tubb3, Tube1, Tubg1, Tyms, U2af1, U2af2, Ube2d2a, Ube2l3, Ubqln2, Uchl3, Uchl5, Uck1, Ufd1, Uhrf1, Unc13b, Ung, Uqcr11, Uqcrfs1, Usp1, Vps28, Vps33b, Vps72, Vti1a, Wasf1, Wbp1, Wfdc1, Wnt6, Xrcc2, Xrcc3, Xrcc5, Yap1, Yars2, Ybx1, Zc3hc1, Zfp706, Zkscan8, Zmynd19, Znrd2, Zpr1 (PMID 17361019)
- Arc, Dusp1, Egr1, Ndst4, Nmbr, Nr4a1, Nr4a3, Pisd-ps3, Tfap2d, Trav9-2, Ttr, Xist (PMID 31841868)
- Akap4, Ccdc39, Cfap43, Cfap44, Ddx4, Dnah1, Eno4, Fsip2 (PMID 30952838)
- Ddb2, Mre11a, Msh3, Rad50, Trp53bp1, Xpc (PMID 31318015)
- Clu, Pou4f1, Prnd, Psap, Sox9 (PMID 36215882)
- Cyp11a1, Cyp19a1, Hsd3b1, Sp1, Star (PMID 29029336)
- Hes1, Hey2, Jag1, Jag2 (PMID 37277016)
- Akt1, Cdh1, Pik3ca (PMID 33331133)
- Bcl2, Ccna2, Ccne1 (PMID 23242528)
- Lhcgr, Srd5a2, Wt1 (PMID 25434310)
- Cldn1, Ocln (PMID 33167028)
- Elmo1, Rhog (PMID 30350139)
- Esr1, Pparg (PMID 27581038)
- Igf1, Igf1r (PMID 36993736)
- Bax (PMID 25765776)
- Cyp17a1 (PMID 22511013)
- Nr1i3 (PMID 22792086)
- Pik3cg (PMID 33091774)
- Sycp3 (PMID 34280466)

The compound results in increased expression of mRNA:
- Abcc5, Abcc6, Abcf1, Abcg1, Acadm, Acbd3, Acot9, Acsl4, Acsl6, Acss2, Actb, Actn1, Actr2, Actr3, Adam6a, Adcy5, Adgrb1, Adgrd1, Adipor1, Afap1, Aff4, Agfg1, Akap17b, Alas2, Amd1, Amer3, Ankrd1, Ankrd13c, Ano10, Ano6, Anxa3, Anxa7, Ap5m1, Aplp2, Arc, Arcn1, Arf4, Arhgap1, Arhgap21, Arhgap6, Arhgef12, Arhgef3, Arih1, Arih2, Arl5b, Armcx2, Armcx3, Arpc4, Art1, Art4, Atad2b, Atf3, Atg3, Atp13a3, Atp1a2, Atp1b1, Atp7a, Atp8b2, Atxn10, Atxn1l, Aurkaip1, Axin2, Azi2, B3gnt2, Bag2, Baiap2l1, Bambi, Baz2b, Bcl10, Bcl2, Bcl2l2, Bdp1, Bex4, Bhlhe40, Bicc1, Bicd2, Blvrb, Bmp1, Bmp2, Bmpr1b, Bnip2, Bnip3l, Bok, Bola3, Bpgm, Bpifb3, Brat1, Bsdc1, Btaf1, Btg1, C1qtnf3, Cacna1a, Ca1, Ca2, Casd1, Ccar1, Ccdc25, Ccdc85b, Ccn4, Ccnyl1, Cd209b, Cd24a, Cd59a, Cd82, Cd99, Cdc14a, Cdc25b, Cdc42ep3, Cdc42ep5, Cdh11, Cdr2l, Celf1, Cep43, Cers2, Cers4, Cers6, Ces5a, Cfl1, Cfl2, Cggbp1, Cgnl1, Chm, Chmp4c, Chp1, Ckb, Clasp2, Clca1, Clcn3, Cldn1, Cldn12, Cldn23, Clic1, Clic4, Clic5, Cln8, Cmtr1, Cnn1, Cnot6, Cnpy2, Col15a1, Cops2, Coro6, Coro7, Cox6a2, Cp, Cpd, Cpe, Cpeb3, Cpne8, Creb1 (PMID 21266533)
- Creb3l2, Creb5, Crebzf, Crym, Csnk1e, Csnk1g2, Csrp2, Cstf3, Ctnna1, Ctsll3, Cux2, Cx3cl1, Cxadr, Cxcl16, Cyb561a3, Cybrd1, Cyp3a44, Cyth3, Daam2, Dbh, Dbil5, Dcaf12, Dcbld2, Ddah1, Ddx17, Dgcr8, Dhrs11, Dhx32, Diras2, Dlgap1, Dlx6os3, Dnajb4, Dnajb9, Dnajc3, Dpyd, Dram2, Dtna, Dusp11, Dusp3, Dusp5, Dusp8, Dync1i1, Dyrk1a, Dyrk2, Dzip1l, E2f2, Ears2, Ecscr, Eea1, Eef1a1, Eef1d, Efhd1, Ehbp1l1, Ehd4, Eif1a, Eif2ak3, Elavl1, Elavl2, Ell2, Emp1, Enah, Enc1, Endod1, Eng, Eno1, Entpd1, Epb41, Epb41l2, Epb42, Eps8, Erich6, Esyt2, Esyt3, Etl4, Ets1, Ets2, Etv6, Eva1b, Exd2, Exog, Ext1, Ezh1, F11r, Fam114a1, Fam167b, Fam20c, Fam234a, Fam78b, Sack1h, Fbxl3, Fbxo33, Fchsd2, Fer1l4, Fhl2, Fhod3, Fmnl3, Fnbp1l, Foxd3, Foxp1, Foxq1, Furin, Fxyd4, G3bp2, Gabarapl1, Gabarapl2, Galnt11, Gas2l2, Gask1b, Gclm, Gcnt7, Myzap, Gcsam, Gdf15, Gem, Ghitm, Gk, Glipr2, Glis2, Gmfb, Gna14, Gnai3, Gnal, Gng12, Golga7b, Golph3, Got1l1, Gpr107, Gpr137b, Ackr5, Gprc5a, Gprc5d, Gpx1, Gpx4, Grk6, Gsn, Gstm7, Gyg1, Gypa, H1f7, Hbb-bh1, Hbp1, Hcfc1r1, Hdac5, Heatr5b, Heca, Heg1, Hepacam, Herpud2, Hip1, Hipk1 (PMID 21266533)
- Hipk3, Hivep1, Hmgcs1, Hrk, Hsd17b11, Hspa8, Htr2c, Htra2, Hycc1, Id2, Ide, Iffo2, Ifi27l2b, Ifi47, Ifrd1, Igf1r, Igsf9, Il13ra1, Il4ra, Ildr2, Ilk, Impact, Ing3, Inpp5j, Insc, Ints6, Iqgap2, Irag1, Irak4, Irf1, Irf3, Isca1, Itgav, Itgb1, Itgb6, Itpk1, Itsn1, Jak2, Jmjd7, Jmy, Josd1, Jph2, Jph3, Jun, Kank3, Kat2b, Kcnj5, Kcnk2, Kctd10, Kdm7a, Kif17, Kif1b, Kif6, Kirrel1, Klf6, Klf9, Klhl24, Klk1b21, Krt13, Krt14, Krt19, Krt42, Krt72, Krtap8-1, Lamp2, Lasp1, Lbh, Lce1i, Lcn11, Ldlr, Ldlrap1, Leprot, Lgals7, Lima1, Limch1, Lipg, Lmna, Lmod1, Lnpep, Loxl2, Lpar6, Lpin2, Lpp, Lrch1, Lrp6, Lrrc1, Lrrc17, Lrrc8c, Lrrk1, Ltbp2, Luzp1, Ly6e, Lysmd3, Lyz1, Lyz2, Macf1, Macrod2, Maf, Mafg, Map1lc3b, Map2, Map3k1, Map3k11, Map3k3, Map3k7, Map6, Mapk13, Marchf5, Mark3, Mast2, Mast4, Mbnl1, Mbnl2, Mcl1, Mcpt-ps1, Med14, Megf9, Mex3c, Mfge8, Mfhas1, Mfsd1, Mfsd2a, Mfsd6, Mgp, Mindy1, Mlx, Mmp14, Mmp23, Mob3a, Morf4l2, Mpp1, Mras, Ms4a15, Ms4a4d, Msmo1, Msn, Mtmr12, Mtmr3, Mtus1, Mucl1, Mvd, Mxd4, Mxra7, Mxra8, Myadm, Myadml2, Myh10, Myl9, Myo1e, Myof (PMID 21266533)
- Nab1, Nab2, Nat10, Nbl1, Ncald, Ncoa4, Ncoa7, Ndufs4, Nectin2, Nedd9, Nes, Nfatc4, Nfe2l2, Nfkb1, Nfkbia, Nfkbiz, Niban2, Nid1, Nipbl, Nisch, Nlgn3, Nod1, Nppa, Nr0b2, Nr1d2, Nr4a2, Nrp1, Nsmce4a, Ntn4, Nuak1, Nudt4, Numb, Nwd1, Nxnl2, Oas1f, Oaz2, Ogn, Olfml2b, Opn4, Ormdl3, Otud1, Otud7b, Oxct1, P4ha1, Pabpc1, Pabpn1, Padi2, Paip2, Pakap, Palmd, Pamr1, Parm1, Parp1, Pcdh7, Pcx, Pdcd6ip, Pde2a, Pdlim3, Pdlim7, Pdp2, Pfkp, Phactr4, Phex, Phf20l1, Phip, Phldb1, Phospho1, Pi4k2b, Picalm, Pih1d1, Pik3ca, Pik3ip1, Pip5k1a, Pkia, Plagl1, Plcb1, Plcd1, Plcl2, Pld1, Plekha4, Plekhf1, Plekhg2, Plk2, Plp2, Plpbp, Pnpla8, Pnpo, Pnrc1, Pofut2, Poldip3, Polr1d, Pom121, Pon2, Pou5f2, Ppfibp1, Ppfibp2, Ppic, Ppm1e, Ppm1l, Ppp1cb, Ppp1r13l, Ppp1r2-ps9, Ppp2r5b, Prickle1, Prkaa2, Prkar2a, Prkcd, Prl8a6, Prrt4, Psmd4, Ptbp2, Ptges, Ptpn11, Ptpn14, Ptpn9, Ptprd, Ptprn2, Purb, Pxn, Qki, Rab21, Rab5a, Rab8b, Rabep1, Rad18, Rai14, Ralb, Ramp1, Rap1a, Rap2a, Rasa1, Rasal1, Rasl11a, Raver1, Rbm18, Rbm33, Rbms1, Rbms2, Rbp1, Rc3h1, Rcan2, Rell1, Rgs1, Rgs16, Rhbdf1, Rhbdf2, Rhbdl2, Rhob, Rhobtb3, Rhoq (PMID 21266533)
- Ric8a, Ric8b, Rilp, Rilpl1, Rin2, Riok3, Ripk1, Rnd3, Rnf10, Rnf103, Rnf11, Rnf146, Rnf207, Rnft1, Robo4, Rps12, Rras, Rtn4rl1, S1pr2, Sbf2, Scarb2, Scarf2, Scn8a, Sdc4, Sebox, Sec23a, Sec24a, Sec61a1, Sel1l2, Selenok, Selenop, Sema3b, Serinc1, Serinc5, Serpina1a, Serpina9, Serpinb6a, Serpine1, Serpine2, Setd7, Sft2d2, Sgsh, Sh3bgr, Sh3bgrl, Sh3gl3, Sh3rf1, Shroom3, Shroom4, Sike1, Sinhcaf, Sipa1l2, Ski, Slc12a6, Slc16a8, Slc1a4, Slc25a37, Slc29a4, Slc31a2, Slc35a2, Slc35f1, Slc39a6, Slc43a1, Slc45a1, Slc48a1, Slc66a2, Slc6a6, Slc7a1, Slc7a6, Slco2a1, Slk, Smad3, Smg7, Smtn, Smtnl2, Snai2, Snca, Snhg6, Snx9, Socs3, Sorbs2, Sowahb, Sox4, Spata13, Speer4f1, Spop, Spred2, Spry1, Spsb1, Spta1, Sptb, Sqle, Srpra, Srrm4, Ssh2, Ssr3, Ssu72, Stag2, Stard7, Steap4, Sting1, Stk40, Ston1, Strip2, Strn3, Stx5a, Syt12, Syt7, Tagln, Tagln2, Tanc1, Tapbp, Tax1bp3, Tbc1d23, Tbc1d8, Tcaf1, Tcf21, Tcf23, Tcl1b1, Tcp11l2, Tcra, Tfe3, Tgfb1i1, Tgfb3, Tgm3, Themis, Timp3, Tiparp, Tlr9, Tm4sf1, Tmbim1, Tmed10, Tmem116, Tmem121b, Tmem123, Tmem150c, Tmem176a, Tmem176b, Tmem184a, Tmem204, Cdc50a, Tmem39a, Tmem65, Tmem71, Tmod3, Tmsb4x, Tmtc2, Tmtc3, Tmub2, Tnf, Tnfaip1 (PMID 21266533)
- Tnfrsf18, Tnfrsf21, Tnmd, Tnn, Tob1, Tor3a, Tpm1, Tpm4, Trank1, Trappc6b, Trav6-3, Trim10, Trim2, Trim27, Trim35, Trip6, Trp53inp1, Tsc22d1, Tspan2, Tspan32, Tspan4, Tspy-ps, Tssk5, Ttc19, Ttc3, Ttll9, Ttyh1, Ttyh3, Tubb6, Tuft1, Ubald1, Ubald2, Ube2b, Ube2l6, Ube2o, Ube3c, Ugcg, Unc119b, Upk1b, Uqcrb, Usp32, Usp47, Usp53, Vamp5, Vat1, Vdac1, Vgll3, Vim, Vmp1, Vnn1, Vsig10, Vsnl1, Wdr45, Wls, Wtip, Wwtr1, Xbp1, Xiap, Yaf2, Ybx3, Yes1, Yif1a, Yif1b, Ypel1, Ywhaq, Zbtb20, Zbtb44, Zbtb46, Zc3h11a, Zc3h12c, Zdbf2, Zdhhc2, Zfand3, Zfc3h1, Zfp120, Zfp36, Zfp36l1, Zfp451, Zfp46, Zfp462, Zfp579, Zfp618, Zfp644, Zswim4, Zswim6, Zwint (PMID 21266533)
- Aacs, Abca6, Abcg2, Acta2, Actg1, Actg2, Actn4, Adam9, Adamts1, Adarb1, Adgrl2, Ahsp, Ajuba, Akap13, Alcam, Amotl2, Anxa1, Anxa5, Ap1s2, Arap2, Arhgap18, Arhgef17, Arid5b, Arl4d, Arpc1b, Arpc2, Atf4, Atl2, Atp5if1, Atp6v0b, Atp8b1, Azin1, B3galt5, Bach2, Baz1a, Bbc3, Bdnf, Bik, Btg2, C1ra, Calcoco1, Cald1, Cap2, Casp7, Casq2, Cbfb, Cblc, Ccl17, Ccn1, Ccn2, Cd151, Cd40, Cdc42ep1, Cdc42se1, Cdh2, Cdh3, Cdr2, Cebpd, Chrnb1, Cidea, Cmtm3, Cnksr3, Cnn2, Cnn3, Cntrl, Col4a1, Coq10b, Creb3, Crem, Crim1, Csrp1, Ctnnal1, Ctnnd1, Cxcl10, Cyp51, Cysltr1, Ddr1, Dhcr7, Dmd, Dst, Dusp1, Dusp10, Dusp16, Dusp4, Dusp6, Dysf, Edn1, Ednra, Ednrb, Efemp2, Efs, Egr1, Egr2, Egr3, Elovl3, Epha2, Erbb4, Errfi1, Etv4, Etv5, Exoc5, Exoc6, Exoc8, F2r, F3, Fbn2, Fech, Fermt2, Filip1l, Fkbp1a, Flna, Flot1, Fnbp1, Fos, Fosl2, Frmd4b, Frmd6, Fzd9, Gadd45b, Gpbp1l1, Gpha2, Grb14, Gucy1b1, H2-K1, Habp4, Hcrt, Herpud1, Heyl, Hivep3, Hsd17b7, Icos, Idi1, Ier2, Ier3, Ighm, Il10rb, Il17ra, Il1r1, Inpp5a, Insig2, Irak2, Irs2, Isg20, Itga1, Itga3, Itga6, Itgb8, Itprip, Itsn2, Jdp2 (PMID 17361019)
- Junb, Jup, Kcna6, Kcnk5, Kcnk6, Kif15, Klf3, Klf4, Klf7, Lats2, Lfng, Lgmn, Lims1, Lss, Ly6a, Maff, Mafk, Map3k8, Marchf2, Mcam, Me1, Mef2c, Meox1, Mical1, Mkrn1, Mmd, Msrb3, Mybpc3, Myef2, Myh11, Myh9, Myl12a, Myl6, Myo1c, Myoz2, Neat1, Nexn, Nfil3, Nfkb2, Nfkbie, Nr4a1, Nr4a3, Tec, Nrarp, Nrp2, Nt5e, Odc1, Osmr, Pak2, Pappa, Pawr, Pcsk5, Pdgfb, Pdlim1, Pdlim5, Pgf, Phlda1, Phldb2, Pik3ap1, Pik3cb, Plk3, Plpp1, Pmf1, Polr1a, Ppargc1a, Ppp1r12a, Ppp1r12b, Ppp1r15a, Prkab2, Prkca, Psmd8, Ptk2b, Ptpn21, Rasl11b, Rassf1, Relb, Rerg, Rgs3, Rock2, Rpl24, Rps6ka1, Rras2, Rsad2, Rtn4, Rusc2, S1pr1, S1pr3, Sc5d, Scd1, Schip1, Scin, Sema5a, Serinc3, Serpina3g, Serping1, Sertad1, Sgms1, Sgpp1, Skil, Slc25a5, Slc26a8, Slc40a1, Slc4a1, Slmap, Smurf1, Sntb1, Snx6, Soat1, Sorbs1, Sox13, Sox6, Sox9, Sphk1, Spry2, Spry4, Spsb4, Srf, Stard4, Stat3, Stc1, Stom, Stx3, Surf4, Syap1, Synj2, Sytl2, Taf1, Tdrd7, Tead1, Tes, Tfdp2, Tff1, Thbs1, Tinagl1, Tln1, Tnfrsf12a, Tnip2, Cnot12, Tnnc1, Tns1, Tpm2, Traf5, Trib1, Ubash3b, Vasn, Vasp, Vcl, Vdac2, Wasl, Wdr1, Wfdc18 (PMID 17361019)
- Wsb2, Wwc2, Wwp2, Ypel3, Zbtb18, Zfp184, Zhx2, Zyx (PMID 17361019)
- Drd1, Drd2, Foxp2, Gpr149, Gpr88, Pde10a, Penk, Rgs9 (PMID 31841868)
- Acc, Fasn, Hmgcr, Il1b, Il6, Srebf1, Srebf2 (PMID 33167028)
- Acaa1a, Cyp4a14, Ehhadh (PMID 22792086)
- Bax, Ccne1, Cdkn2a (PMID 28486587)
- Casp3, Casp8, Casp9 (PMID 33091774)
- Cyp17a1, Cyp19a1, Hsd17b1 (PMID 25765776)
- Amh, Inha (PMID 36215882)
- Bid, Cdkn1a (PMID 23242528)
- Ccl22, Tslp (PMID 30551395)
- Ptgs2, Tnfsf11 (PMID 35605887)
- Sohlh2, Zbtb16 (PMID 34280466)
- Ahr (PMID 27581038)
- Cd36 (PMID 36736749)
- Gfap (PMID 35278568)
- Pten (PMID 30952838)

The compound results in decreased expression of protein:
- A1bg, Col6a1, Col6a3, Cpne1, Dstn, Gsto1, H3c14, Hnrnph2, Lum, Map2k2, Myh11, Supt16, Txndc5 (PMID 34864091)
- Cdh1, Creb1, Fshr, Gja1, Inha, Lhb, Mtor (PMID 33331133)
- Cldn1, Ocln, Ppara, Tlr4 (PMID 33167028)
- Cyp11a1, Mgarp, Prkaca, Star (PMID 36602389)
- Hsd17b3, Lhcgr, Srd5a2, Wt1 (PMID 25434310)
- Arc, EGF1, Nr4a3 (PMID 31841868)
- Hmox1, Nfe2l2, Nqo1 (PMID 33254669)
- Bcl2, Sqstm1 (PMID 26804720)
- Elmo1, Rhog (PMID 30350139)
- Esr2, Pparg (PMID 27581038)
- Hes1, Hey2 (PMID 37277016)
- Bdnf (PMID 30776390)
- Birc5 (PMID 33336902)
- Brca1 (PMID 31318015)
- Cox4i1 (PMID 30910607)
- Dazl (PMID 38769170)
- Dnmt3b (PMID 30952838)
- Pik3cg (PMID 33091774)
- Prnd (PMID 36215882)
- Slc2a2 (PMID 29526571)

The compound results in increased expression of protein:
- Apaf1, Cela2a, Cnbp, Gc, Gdpd2, Igkv11-125, Itih1, Krt8, Psmc4, Rab1a, Rab1b, Tubal3 (PMID 34864091)
- Dlg4, Gfap, Syn1, Syp, Tsp1 (PMID 35278568)
- Alpl, Got1, Gpt, Srebf1 (PMID 33167028)
- Atf6, Bax, Ddit3, Hspa5 (PMID 26804720)
- Acaa1a, Acadvl, Ehhadh (PMID 22792086)
- Casp8, Casp9, Il1b (PMID 31712109)
- Dnmt1, Dnmt3a, Dnmt3b (PMID 36602389)
- Hmox1, Nfe2l2, Nqo1 (PMID 28295950)
- Ldha, Slc16a3, Slc2a3 (PMID 36736749)
- Atg5, Becn1 (PMID 37277016)
- Casp3, Tnf (PMID 30776390)
- Cd86, Tslp (PMID 30503584)
- H2ax, Pten (PMID 30952838)
- Ahr (PMID 27581038)
- Calca (PMID 32446102)
- Drd2 (PMID 31841868)
- Fshb (PMID 33331133)
- Ptgs2 (PMID 35605887)

The compound affects the expression of mRNA:
- Acrv1, Cyp11a1, Dbil5, Hsd3b1, Ldhc, Star, Tes (PMID 34280466)
- Esr2 (PMID 27581038)

The compound results in increased phosphorylation of protein:
- Akt1, Il6 (PMID 35278568)
- Mapk1, Mapk3 (PMID 33729022)
- Eif2ak3 (PMID 30910607)
- Jun (PMID 32738922)
- Rela (PMID 31712109)

The compound affects the expression of protein:
- Fshb, Gnrh1, Lhb (PMID 34280466)
- Ahr, Esr1 (PMID 27581038)

The compound results in decreased phosphorylation of protein:
- Akt1, Mtor (PMID 30952838)
- Creb1 (PMID 30776390)
- Igf1r (PMID 36993736)

The compound results in increased activity of protein:
- Cat, Sod1 (PMID 37277016)
- Casp3 (PMID 27581038)
- Casp9 (PMID 30910607)

The compound results in increased cleavage of protein:
- Casp3 (PMID 30952838)
- Casp9 (PMID 33091774)
- Map1lc3b (PMID 26804720)

The compound results in decreased methylation of promoter:
- Myc (PMID 11857776)
- Pten (PMID 30952838)

The compound results in increased methylation of promoter mutant form:
- a (PMID 29991372)

The compound affects the activity of protein:
- Ahr (PMID 18294747)

The compound results in increased expression of protein modified form:
- Eif2s1 (PMID 26804720)

The compound binds to protein:
- Esr1 (PMID 19913605)

The compound results in increased expression of:
- Fshb (PMID 25765776)

The compound results in increased mutagenesis of gene:
- Hprt1 (PMID 15613823)

The compound results in increased methylation of gene:
- Mgarp (PMID 36602389)

The compound results in decreased expression of:
- Mir212 (PMID 31841868)

The compound results in decreased expression of protein alternative form:
- Notch2 (PMID 37277016)

The compound affects the localization of protein:
- Rac1 (PMID 30350139)

The compound metabolite results in increased expression of mRNA:
- Star (PMID 16999944)

The compound metabolite results in increased expression of protein:
- Star (PMID 16999944)

Interactions in context:
- [Diethylhexyl Phthalate co-treated with diisononyl phthalate co-treated with the compound] results in increased methylation of A promoter mutant form (PMID 29991372)
- [diethyl phthalate co-treated with Diethylhexyl Phthalate co-treated with diisononyl phthalate co-treated with the compound co-treated with diisobutyl phthalate co-treated with butylbenzyl phthalate] affects the expression of A mRNA (PMID 39150890)
- [diethyl phthalate co-treated with Diethylhexyl Phthalate co-treated with diisononyl phthalate co-treated with the compound co-treated with diisobutyl phthalate co-treated with butylbenzyl phthalate] affects the expression of ABCA1 mRNA (PMID 39150890)
- [diethyl phthalate co-treated with Diethylhexyl Phthalate co-treated with diisononyl phthalate co-treated with the compound co-treated with diisobutyl phthalate co-treated with butylbenzyl phthalate] affects the expression of ABCG1 mRNA (PMID 39150890)
- [bisphenol A co-treated with Diethylhexyl Phthalate co-treated with the compound co-treated with butylbenzyl phthalate co-treated with diethyl phthalate co-treated with di-n-octyl phthalate co-treated with diisodecyl phthalate co-treated with diisononyl phthalate] results in increased expression of ABCG5 mRNA (PMID 35739755)
- [diethyl phthalate co-treated with Diethylhexyl Phthalate co-treated with diisononyl phthalate co-treated with the compound co-treated with diisobutyl phthalate co-treated with butylbenzyl phthalate] affects the expression of ACAA2 mRNA (PMID 39150890)
- [bisphenol A co-treated with Diethylhexyl Phthalate co-treated with the compound co-treated with butylbenzyl phthalate co-treated with diethyl phthalate co-treated with di-n-octyl phthalate co-treated with diisodecyl phthalate co-treated with diisononyl phthalate] results in increased expression of ACACA mRNA (PMID 35739755)
- [bisphenol A co-treated with Diethylhexyl Phthalate co-treated with the compound co-treated with butylbenzyl phthalate co-treated with diethyl phthalate co-treated with di-n-octyl phthalate co-treated with diisodecyl phthalate co-treated with diisononyl phthalate] results in increased expression of ACLY mRNA (PMID 35739755)
- [the compound co-treated with Diethylhexyl Phthalate co-treated with butylbenzyl phthalate] results in decreased expression of ACOT2 protein (PMID 38995844)

Compound: Dibutyl Phthalate (MeSH D003993)
